Pathway figure: Upon tumor progression E-cadherin downregulation leads to an increase of the proportion of CSCs and acquisition of the ability to form secondary foci of tumor growth
Paper: E-Cadherin repression increases amount of cancer stem cells in human A549 lung adenocarcinoma and stimulates tumor growth. M. Farmakovskaya, et al. Cell Cycle. 2016;15(8):1084-1092. PMC4889278, F6
Automatic matches of the figure's words to Homo sapiens gene names (unchecked): SOX2, CTNNB1, CDH1

Caption: Upon tumor progression E-cadherin downregulation leads to an increase of the proportion of CSCs and acquisition of the ability to form secondary foci of tumor growth. E-cadherin repression results in elevation of genes maintaining stemness – Oct3/4, SOX2, Nestin and c-Myc playing a role in acquisition of CSCs features. A possible mechanism for the enhancement of CSCs properties may be the translocation of β-catenin to the nucleus and activation of the Wnt/β-catenin pathway (partly through c-MYC increased transcription).
